# (Gal)4 (GlcNAc)5 (Man)3 (Neu5Ac)1
KEGG glycan G03792

Properties
Mass: 2460.2
Composition: (Gal)4 (GlcNAc)5 (Man)3 (Neu5Ac)1

Cross-references
CCSD
GlyTouCan: G42192BR
JCGGDB: JCGG-STR010461
